Organism: Mus musculus

Ligands in cell-cell communication lists:
Calm1 (Calmodulin-1): listed by Cain 2020
Calm2 (Calmodulin-2): listed by Cain 2020
Calm3 (Calmodulin-3): listed by Cain 2020

Receptor: Kcnq5
Protein name: Potassium voltage-gated channel subfamily KQT member 5